Lipid IV(A) biosynthesis in Gloeothece citriformis (strain PCC 7424) (Cyanothece sp. (strain PCC 7424))

Class: Glycolipid biosynthesis

Sub-pathway: lipid IV(A) from (3R)-3-hydroxytetradecanoyl-[acyl-carrier-protein] and UDP-N-acetyl-alpha-D-glucosamine
Step 1 of 6: Acyl-[acyl-carrier-protein]--UDP-N-acetylglucosamine O-acyltransferase, gene lpxA (PCC7424_5045), UniProt B7KFS2, EC 2.3.1.129
  a (3R)-hydroxyacyl-[ACP] + UDP-N-acetyl-alpha-D-glucosamine = a UDP-3-O-[(3R)-3-hydroxyacyl]-N-acetyl-alpha-D-glucosamine + holo-[ACP] [RHEA:67812]
  Location: Cytoplasm
  Evidence for the pathway: by sequence model
Step 2 of 6: UDP-3-O-acyl-N-acetylglucosamine deacetylase, gene lpxC (PCC7424_2607), UniProt B7KKQ2, EC 3.5.1.108
  a UDP-3-O-[(3R)-3-hydroxyacyl]-N-acetyl-alpha-D-glucosamine + H2O = a UDP-3-O-[(3R)-3-hydroxyacyl]-alpha-D-glucosamine + acetate [RHEA:67816]
  Cofactors: Zn(2+)
  Function: Catalyzes the hydrolysis of UDP-3-O-myristoyl-N-acetylglucosamine to form UDP-3-O-myristoylglucosamine and acetate, the committed step in lipid A biosynthesis.
  Evidence for the pathway: by sequence model
